Rftn1 (MGI:MGI:1923688)
GO-CAM causal activity model. Organism: Mus musculus.

Annotated activities:
- Rftn1 has double-stranded RNA binding [sequence orthology: PMID 21266579]
- Rftn1 acts causally upstream of or within toll-like receptor 3 signaling pathway [sequence orthology: PMID 21266579]
- Rftn1 acts causally upstream of or within response to exogenous dsRNA [sequence orthology: PMID 21266579]
- Rftn1 acts causally upstream of or within dsRNA transport [sequence orthology: PMID 21266579]
Other statements:
- Rftn1 (located in cytoplasm) [sequence orthology: PMID 21266579]
- Rftn1 (located in endosome) [sequence orthology: PMID 21266579]
- Rftn1 (located in membrane raft) [sequence orthology: GO_REF:0000008]
- Rftn1 (located in plasma membrane) [sequence orthology: PMID 21266579]
- Rftn1 (part of protein-containing complex) [sequence orthology: PMID 21266579]